Transport systems of one family in the Transporter Classification Database (Putative transport proteins).

UP of 159 aas and 4 TMSs with a C-terminal DUF1269 domain.
Example: UP of Lokiarchaeum sp. GC14_75
Protein: KKK43669 - KKK43669.1 hypothetical protein Lokiarch_25000 - Lokiarchaeum sp. GC14_75 - 4 TMS

Uncharacterized protein of 150 aas and 4 TMSs.
Example: UP of Candidatus Lokiarchaeota archaeon (marine sediment metagenome)
Protein: TET03736.1 - hypothetical protein E3J90_01690 - Candidatus Lokiarchaeota archaeon - 4 TMS

Uncharacterized protein of 149 aas and 4 TMSs
Example: UP of Candidatus Lokiarchaeota archaeon (marine sediment metagenome)
Protein: TET56507.1 - hypothetical protein E3J52_11905, partial - Candidatus Lokiarchaeota archaeon - 4 TMS

The entry described above is The Uncharacterized Lokiarchaeota-specific 4 TMS Protein (ULok4P) Family (TC 9.B.345).